A KEGG ortholog group

[Pathways]
- Phagosome (map04145)
- Motor proteins (map04814)
- Vasopressin-regulated water reabsorption (map04962)
- Salmonella infection (map05132)

[Diseases]
- Short rib-polydactyly syndrome (H00511)
- Asphyxiating thoracic dystrophy (H00751)
- Short-rib thoracic dysplasia (H02157)

[Functional classification]
- KEGG Orthology (KO) > Brite Hierarchies > Protein families: genetic information processing > Chromosome and associated proteins
- KEGG Orthology (KO) > Brite Hierarchies > Protein families: signaling and cellular processes > Cilium and associated proteins
- KEGG Orthology (KO) > Brite Hierarchies > Protein families: signaling and cellular processes > Cytoskeleton proteins
- Chromosome and associated proteins > Eukaryotic type > Centromeric chromatin formation proteins > SAC (spindle assembly checkpoint) factors > Motor proteins > Dynein complex
- Cilium and associated proteins > Primary cilia and associated proteins > Dynein and associated proteins
- Cytoskeleton proteins > Eukaryotic cytoskeleton proteins > Microtubules > Tubulin-binding proteins > Dyneins

The ortholog described above: dynein cytoplasmic 2 heavy chain
KEGG ortholog K10414
Symbol: DYNC2H, DNCH2

[Genes in model organisms]
- Homo sapiens (human): DYNC2H1
- Mus musculus (house mouse): Dync2h1
- Drosophila melanogaster (fruit fly): 2L:complement(17962625..>17982472) btv
- Caenorhabditis elegans (nematode): che-3
- Rattus norvegicus (rat): Dync2h1
- Danio rerio (zebrafish): dync2h1

[References]
- Kardon JR and Vale RD. Regulators of the cytoplasmic dynein motor. Nat Rev Mol Cell Biol 10:854-65 (2009) doi:10.1038/nrm2804
- Vaisberg EA et al. Mammalian cells express three distinct dynein heavy chains that are localized to different cytoplasmic organelles. J Cell Biol 133:831-42 (1996) PMID:8666668
